efp
Escherichia coli K-12 MG1655, RegulonDB 14.5

Location: 4375699-4376265, forward strand
Promoter sequences: the transcription start is the capital letter

Genes in order:
1. efp (b4147): protein chain elongation factor EF-P

Transcription units:
- efp, from promoter efpp (sigma70), start -132 from efp, sequence aaagctttttggcgctgcgtccggctaacagtttttcctccgcgtctatattcaaaagacGcagaagttcatcaggatcgg; repressed by ppGpp. Weak evidence.
